iSynCJ816: Glutathione metabolism
Organism: Synechocystis sp. PCC 6803
2 reactions and 3 genes.
The model file names no subsystems; reactions are grouped by the subsystem or pathway that their identifiers have in BiGG, VMH, KEGG or MetaCyc, so a group may be only a fragment of its pathway.

1. Glutathione hydralase (periplasmic), EC 3.4.19.13
   Reduced glutathione + H2O → Cys Gly C5H10N2O3S + L-Glutamate  (cytosol)
   Genes: ggt
   Rhea 28809, 28808; KEGG R00494; MetaNetX MNXR100136

2. Glutathione peridoxase, EC 1.11.1.9
   2 Reduced glutathione + Hydrogen peroxide → Oxidized glutathione + 2 H2O  (cytosol)
   Genes: SGL_RS11045 or SGL_RS08615
   Rhea 16833, 16836; KEGG R00274; MetaNetX MNXR100446